tetrapyrrole biosynthesis II (from glycine) (MetaCyc pathway)

4 reactions in ModelSEED biochemistry, ordered through shared intermediates.

1. Glycine + H+ + Succinyl-CoA <=> CoA + CO2 + 5-Aminolevulinate
  succinyl-CoA:glycine C-succinyltransferase (decarboxylating), rxn00599; EC 2.3.1.37
2. 2 5-Aminolevulinate => 2 H2O + H+ + Porphobilinogen
  5-aminolevulinate hydro-lyase (adding 5-aminolevulinate and cyclizing; porphobilinogen-forming), rxn00029; EC 4.2.1.24
3. H2O + 4 Porphobilinogen => 4 NH3 + Hydroxymethylbilane
  porphobilinogen:(4-[2-carboxyethyl]-3-[carboxymethyl]pyrrol-2-yl)methyltransferase (hydrolysing), rxn00060; EC 2.5.1.61, 4.3.1.8
4. Hydroxymethylbilane <=> H2O + UroporphyrinogenIII
  Hydroxymethylbilane hydro-lyase(cyclizing), rxn02264; EC 4.2.1.75

Classes: Tetrapyrrole Biosynthesis; Heme b Biosynthesis; Heme Biosynthesis; Chlorophyll a Biosynthesis; Chlorophyll Biosynthesis; Porphyrin Compound Biosynthesis; Cofactor, Prosthetic Group, Electron Carrier, and Vitamin Biosynthesis

Contained in: superpathway of b heme biosynthesis from glycine; superpathway of bacteriochlorophyll a biosynthesis